ferrous chloride
Channa punctata, Comparative Toxicogenomics Database, MeSH C029451

Interactions in context:
- [Cadmium Chloride co-treated with cupric chloride co-treated with ferrous chloride co-treated with nickel chloride] results in decreased activity of CAT protein (PMID 18586230)
